MNXR166919: reaction in the MetaNetX namespace

Reaction: a (2E)-enoyl-CoA + H2O = a 3-hydroxy-fatty acyl-CoA
Not balanced or not checked.
Compounds:
- a (2E)-enoyl-CoA (MNXM1364410; chebi:58856), C24H33N7O17P3S*, charge -4, SMILES [*]/C=C/C(=O)SCCNC(=O)CCNC(=O)[C@H](O)C(C)(C)COP(=O)([O-])OP(=O)([O-])OC[C@H]1O[C@@H](N2C=NC3=C2N=CN=C3N)[C@H](O)[C@@H]1OP(=O)([O-])[O-]
- H2O (WATER; mnx:WATER), H2O, charge 0, SMILES [H]O[H]
- a 3-hydroxy-fatty acyl-CoA (MNXM727171; chebi:65102), C24H35N7O18P3S*, charge -4, SMILES [*]C(O)CC(=O)SCCNC(=O)CCNC(=O)[C@H](O)C(C)(C)COP(=O)([O-])OP(=O)([O-])OC[C@H]1O[C@@H](N2C=NC3=C2N=CN=C3N)[C@H](O)[C@@H]1OP(=O)([O-])[O-]

The same reaction in each source database:
- Rhea 33767: a 3-hydroxy-fatty acyl-CoA = a (2E)-enoyl-CoA + H2O
